Selenocysteinyl-tRNA(Sec) biosynthesis in Actinobacillus succinogenes (strain ATCC 55618 / DSM 22257 / CCUG 43843 / 130Z)

Class: Aminoacyl-tRNA biosynthesis

Sub-pathway: L-seryl-tRNA(Sec) from L-serine and tRNA(Sec)
Step 1 of 1: Serine--tRNA ligase, gene serS (Asuc_1104), UniProt A6VNC3, EC 6.1.1.11
  tRNA(Ser) + L-serine + ATP = L-seryl-tRNA(Ser) + AMP + diphosphate + H(+) [RHEA:12292]
  tRNA(Sec) + L-serine + ATP = L-seryl-tRNA(Sec) + AMP + diphosphate + H(+) [RHEA:42580]
  Location: Cytoplasm
  Function: Catalyzes the attachment of serine to tRNA(Ser). Is also able to aminoacylate tRNA(Sec) with serine, to form the misacylated tRNA L-seryl-tRNA(Sec), which will be further converted into selenocysteinyl-tRNA(Sec).
  Evidence for the pathway: by sequence model
